iEK1008: Lipopolysaccharide Biosynthesis / Recycling
Organism: Mycobacterium tuberculosis H37Rv
1 reaction and 1 gene.

reaction | equation | compartment | EC | gene rule | PMID
D-glycero-D-manno-heptose 1,7-bisphosphate phosphatase | D-Glycero-D-manno-heptose 1,7-bisphosphate + H2O → D-Glycero-D-manno-heptose 1-phosphate + Phosphate | cytosol | - | gmhB [Rv0114] | -